Text mining of the figure suggests these Homo sapiens genes: NOG, LBR, MAEA, BRCA2, FANCD2, PSEN1, NDUFAB1, CPAT1, FAS, FASN

Caption: Different pathways for PHA synthesis utilized by different carbon sources. ED: Entner–Doudoroff pathway; EMP: Embden–Meyerhof–Parnas Pathway (glycolytic pathway); FAD: fatty acid degradation pathway (beta-oxidation pathway); FAS: fatty acid synthesis pathway; TCA: tricarboxylic acid cycle; NOG: nonoxidative glycolysis pathway
Paper: Exploring the Feasibility of Cell-Free Synthesis as a Platform for Polyhydroxyalkanoate (PHA) Production: Opportunities and Challenges. Huaming Dong, et al. Polymers (Basel). 2023 May;15(10). PMC10223960, F1
Pathway figure: Different pathways for PHA synthesis utilized by different carbon sources
